MNXR100005: Galactosyltransferase II LPS R1 core synthesis

Reaction: UDP (MNXM1102128) + Core oligosaccharide lipid A (MNXM47647) = UDP-alpha-D-galactose (MNXM1104754) + R1 galactosyl glucosyl glucosyl glucosyl inner core oligosaccharide lipid A (MNXM148499)
Not balanced or not checked.
Compounds:
- UDP (MNXM1102128; chebi:58223), C9H11N2O12P2, charge -3, SMILES O=C1C=CN([C@@H]2O[C@H](COP(=O)([O-])OP(=O)([O-])[O-])[C@@H](O)[C@H]2O)C(=O)N1
- Core oligosaccharide lipid A (MNXM47647; biggM:colipa), C176H307N2O100P4, charge -7, SMILES CCCCCCCCCCCCCC(=O)OC(CCCCCCCCCCC)CC(=O)OC1C(NC(=O)CC(CCCCCCCCCCC)OC(=O)CCCCCCCCCCC)C(OCC2OC(OP(=O)([O-])O)C(NC(=O)CC(O)CCCCCCCCCCC)C(OC(=O)CC(O)CCCCCCCCCCC)C2O)OC(COC2(C(=O)[O-])CC(OC3(C(=O)[O-])CC(OC4(C(=O)[O-])CC(O)C(O)C(C(O)CO)O4)C(OC4OC(C)C(O)C(O)C4O)C(C(O)CO)O3)C(OC3OC(C(O)CO)C(OP(=O)([O-])O)C(OC4OC(C(O)COC5OC(C(O)CO)C(O)C(O)C5O)C(OP(=O)([O-])O)C(OC5OC(COC6OC(CO)C(O)C(O)C6O)C(O)C(OC6OC(CO)C(O)C(O)C6OC6OC(COC7OC(C(O)CO)C(O)C(O)C7O)C(O)C(O)C6O)C5O)C4O)C3O)C(C(O)CO)O2)C1OP(=O)([O-])O
- UDP-alpha-D-galactose (MNXM1104754; chebi:66914), C15H22N2O17P2, charge -2, SMILES O=C1C=CN([C@@H]2O[C@H](COP(=O)([O-])OP(=O)([O-])O[C@H]3O[C@H](CO)[C@H](O)[C@H](O)[C@H]3O)[C@@H](O)[C@H]2O)C(=O)N1
- R1 galactosyl glucosyl glucosyl glucosyl inner core oligosaccharide lipid A (MNXM148499; biggM:gagggicolipaAR1)

The same reaction in each source database:
- BiGG GALR1TRA2 (Galactosyltransferase II LPS R1 core synthesis): Core oligosaccharide lipid A + H+ + UDP C9H11N2O12P2 = UDPgalactose + R1 galactosyl glucosyl glucosyl glucosyl inner core oligosaccharide lipid A C155H250N2O83P4
